Moore2023 - Gloeocapsopsis dulcis model  (BioModels MODEL2303050001): Cyanoamino acid metabolism
Organism: Gloeocapsopsis dulcis
2 reactions.
The model assigns no subsystems; reactions are grouped by the KEGG pathway of their KEGG reaction, so a group may be only a fragment of its pathway.

1. (5-Glutamyl)-peptide:amino-acid 5-glutamyltransferase (rxn02791_c0), EC 2.3.2.2
   L-Glutamate + L-3-Cyanoalanine ⇌ H2O + gamma-Glutamyl-beta-cyanoalanine  (cytosol)

2. 5,10-Methylenetetrahydrofolate:glycine hydroxymethyltransferase (rxn00692_c0), EC 2.1.2.1
   H2O + Glycine + 5-10-Methylenetetrahydrofolate ⇌ L-Serine + Tetrahydrofolate  (cytosol)